Drug group: 5-HT1B/1D-receptor agonist
KEGG drug group DG01518

[Class]
- Analgesic

[Members]
- Dihydroergotamine
- D07837  Dihydroergotamine (INN)
- D02211  Dihydroergotamine mesylate (USP); Dihydroergotamine mesilate (JP19)  <US>
- D07838  Dihydroergotamine tartrate
- Ergotamine
- D07906  Ergotamine (INN)
- D00679  Ergotamine tartrate (JP19/USP)  <US>
- Methysergide
- D02357  Methysergide (USAN/INN)
- D00681  Methysergide maleate (USP)
- Sumatriptan
- D00451  Sumatriptan (JAN/USP/INN)  <JP/US>
- D00676  Sumatriptan succinate (JAN/USP)  <JP/US>
- Naratriptan
- D08255  Naratriptan (INN)
- D00674  Naratriptan hydrochloride (JAN/USP)  <JP/US>
- D00415  Zolmitriptan (JAN/USP/INN)  <JP/US>
- Rizatriptan
- D08485  Rizatriptan (INN)
- D00675  Rizatriptan benzoate (JAN/USP)  <JP/US>
- D05740  Rizatriptan sulfate (USAN)
- Almotriptan
- D02824  Almotriptan (USAN)
- D02825  Almotriptan malate (USP)  <US>
- Eletriptan
- D07887  Eletriptan (INN)
- D01973  Eletriptan hydrobromide (JAN/USAN)  <JP/US>
- D11617  Eletriptan hydrobromide monohydrate
- Frovatriptan
- D07997  Frovatriptan (INN)
- D04264  Frovatriptan succinate (USAN)  <US>
- Cinitapride
- D07700  Cinitapride (INN)
- D07701  Cinitapride tartrate
- Elzasonan
- D03982  Elzasonan citrate (USAN)
- D03983  Elzasonan hydrochloride (USAN)
- D02826  Alniditan dihydrochloride (USAN)
- D03014  Avitriptan fumarate (USAN)
- D04533  Indorenate hydrochloride (USAN)
